microRNA: hsa-miR-4731-3p
Species: Mus musculus
Database: miRTarBase
Content: experimentally tested microRNA to target interactions; genes are those of the organism named

Weak evidence from HITS-CLIP聽, PMID 24038734 (3):
- P2ry1 (purinergic receptor P2Y, G-protein coupled 1)
- Ptpn3 (protein tyrosine phosphatase, non-receptor type 3)
- Atp9a (ATPase, class II, type 9A)
